superpathway of C28 brassinosteroid biosynthesis (part 1 of 2)

Organisms with evidence: Arabidopsis thaliana
Source: PlantCyc 17.0

Reactions in order (part 1 of 2):
1. teasterone + a reduced [NADPH-hemoprotein reductase] + dioxygen => 7-oxateasterone + an oxidized [NADPH-hemoprotein reductase] + H2O (EC 1.14.14.180; RXN-11537)
   enzyme: 7-oxateasterone synthase [Arabidopsis thaliana], encoded by CYP85A2 (AT3G30180); evidence: PMID 12529536, 18685225. Note: CYP85A2 is a multi-functional enzyme. First it was found to be a brassinosteroid C-6 oxidase. Using a yeast transformation system, CYP85A2 was found to catalyze multiple steps in brassinosteroid biosynthesis, specifically C-6 oxidation of 6-deoxoteasterone to teasterone, 3-dehydro-6-deoxoteasterone to 3-dehydroteasterone, 6-deoxotyphasterol to typhasterol, and 6-deoxocastasterone to castasterone. CYP85A2 is a stronger C-6 oxidase than its homolog CYP85A1. In addition to be a brassinosteroid C-6 oxidase, CYP85A2 was shown to be a brassinolide synthase catalyzing the last lactonization step in brassinosteroid biosynthesis [PMID 16024588, 15710611]. In a most recent publication, CYP85A2 was found to be able to convert teasterone and typhasterol to 7-ox-teasterone and 7-ox-typhasterol respectively. It indicated that CYP85A2 also catalyzes lactonization reactions of teasterone and typhasterol. Both 7-ox-teasterone and 7-ox-typhasterol were detected in Arabidopsis and were found more active than teasterone and typhasterol on stimulating hypocotyl elongation.
2. 7-oxateasterone => 7-oxatyphasterol (RXN-11539)
   no enzyme is linked to this step in the database
3. typhasterol + a reduced [NADPH-hemoprotein reductase] + dioxygen => 7-oxatyphasterol + an oxidized [NADPH-hemoprotein reductase] + H2O (EC 1.14.14.180; RXN-11538)
   enzyme: 7-oxatyphasterol synthase [Arabidopsis thaliana], encoded by CYP85A2 (AT3G30180); evidence: PMID 12529536, 18685225. Note: CYP85A2 is a multi-functional enzyme. First it was found to be a brassinosteroid C-6 oxidase. Using a yeast transformation system, CYP85A2 was found to catalyze multiple steps in brassinosteroid biosynthesis, specifically C-6 oxidation of 6-deoxoteasterone to teasterone, 3-dehydro-6-deoxoteasterone to 3-dehydroteasterone, 6-deoxotyphasterol to typhasterol, and 6-deoxocastasterone to castasterone. CYP85A2 is a stronger C-6 oxidase than its homolog CYP85A1. In addition to be a brassinosteroid C-6 oxidase, CYP85A2 was shown to be a brassinolide synthase catalyzing the last lactonization step in brassinosteroid biosynthesis [PMID 16024588, 15710611]. In a most recent publication, CYP85A2 was found to be able to convert teasterone and typhasterol to 7-ox-teasterone and 7-ox-typhasterol respectively. It indicated that CYP85A2 also catalyzes lactonization reactions of teasterone and typhasterol. Both 7-ox-teasterone and 7-ox-typhasterol were detected in Arabidopsis and were found more active than teasterone and typhasterol on stimulating hypocotyl elongation.
[brassinolide biosynthesis II]
4. campesterol => campest-4-en-3β-ol (EC 5.3.3.1; RXN-709)
   enzyme: Δ5-3-ketosteroid isomerase [Arabidopsis thaliana], gene not recorded
   enzyme: Δ5-Δ4-isomerase [Arabidopsis thaliana], gene not recorded; evidence: PMID 10398719, 10550629. Note: Enzymes that catalyze the conversion from 3β-hydroxyl-Δ5,6-steroids to 3-oxo-Δ4,5-steroids have been reported in bacteria and mammals. In bacteria, 3β-hydroxysteroid dehydrogenase and Δ5,6-Δ4,5-isomerase exist as two separate proteins. In mammals, however, both enzymatic activities appear to reside within a single Δ5-3βHSD protein (3β-hydroxysteroid dehydrogenase/Δ5-Δ4-isomerase) [PMID 2243100, 1944309, 2050270]. In plants, campest-4-en-3β-ol has been identified as a metabolite of campesterol in det2 mutant plants as well as detected as an endogenous sterol in Arabidopsis and C.roseus. Moreover the same study showed that campest-4-en-3β-ol was readily converted into campest-4-en-3-one. This suggests that, in plants, the conversion of campesterol into campest-4-en-3-one occurs via a first step of isomerization of Δ5,6 to Δ4,5 (Δ5,6-Δ4,5-isomerase) followed by the dehydrogenation of the 3β-hydroxy-Δ5,6 intermediate (3β-hydroxysteroid dehydrogenase). Important note: it has also been postulated that in plants this conversion may also be catalyzed by a single Δ5-3βHSD as is the case in mammals. Several proteins homologous to the mammalian Δ5-3βHSD have been identified in plants. A Δ5-3βHSD from Digitalis lanata was shown to have 3β-hydroxysteroid dehydrogenase activity (studied from the conversion of pregnenolone into isoprogesterone) but maybe lacking the isomerase activity. At the time of this review this enzyme has not been purified.
5. campest-4-en-3β-ol + NAD+ => campest-4-en-3-one + NADH + H+ (EC 1.1.1.357; RXN-710)
   enzyme: 3β-hydroxysteroid dehydrogenase [Arabidopsis thaliana], gene not recorded; evidence: PMID 10398719, 10550629. Note: Enzymes that catalyze the conversion from 3β-hydroxyl-Δ5,6-steroids to 3-oxo-Δ4,5-steroids have been reported in bacteria and mammals. In bacteria, 3β-hydroxysteroid dehydrogenase and Δ5,6-Δ4,5-isomerase exist as two separate proteins. In mammals, however, both enzymatic activities appear to reside within a single Δ5-3βHSD protein (3β-hydroxysteroid dehydrogenase/Δ5-Δ4-isomerase) [PMID 2243100, 1944309, 2050270]. In plants, campest-4-en-3β-ol has been identified as a metabolite of campesterol in det2 mutant plants as well as detected as an endogenous sterol in Arabidopsis and C.roseus. Moreover the same study showed that campest-4-en-3β-ol was readily converted into campest-4-en-3-one. This suggests that, in plants, the conversion of campesterol into campest-4-en-3-one occurs via a first step of isomerization of Δ5,6 to Δ4,5 (Δ5,6-Δ4,5-isomerase) followed by the dehydrogenation of the 3β-hydroxy-Δ5,6 intermediate (3β-hydroxysteroid dehydrogenase). Important note: it has also been postulated that in plants this conversion may also be catalyzed by a single Δ5-3βHSD as is the case in mammals. Several proteins homologous to the mammalian Δ5-3βHSD have been identified in plants. A Δ5-3βHSD from Digitalis lanata was shown to have 3β-hydroxysteroid dehydrogenase activity (studied from the conversion of pregnenolone into isoprogesterone) but maybe lacking the isomerase activity. At the time of this review no enzyme catalyzing this reaction has been purified.
   enzyme: 3β-hydroxylsteroid dehydrogenase [Arabidopsis thaliana], gene not recorded; evidence: PMID 15286289
6. H+ + campest-4-en-3-one + NADPH => (5α)-campestan-3-one + NADP+ (EC 1.3.1.22; RXN-711)
   enzyme: (24R)-24-methylcholest-4-en-3-one 5alpha-reductase [Zea mays], encoded by na1; evidence: PMID 22106275. Note: Mutants accumulate the substrate for the Arabidopsis ortholog DET2, and have greatly reduced levels of downstream brassinosteroid intermediates. Mutants have reduced plant height and feminized tassels, aka tassel seed.
   enzyme: (24R)-24-methylcholest-4-en-3-one 5α-reductase [Arabidopsis thaliana], encoded by DET2 (AT2G38050); evidence: PMID 12324600, 10398719. Note: The DET2 enzyme plays a role in brassinosteroid biosynthesis.
   enzyme: campest-4-en-3-one,NADPH:steroid 5α-reductase [Arabidopsis thaliana], encoded by DET2 (AT2G38050); evidence: PMID 12324600, 10398719. Note: The DET2 enzyme plays a role in brassinosteroid biosynthesis.
7. (5α)-campestan-3-one + a reduced two electron carrier => campestanol + an oxidized electron carrier (EC 1.1; RXN-712)
   no enzyme is linked to this step in the database
8. campestanol + dioxygen + a reduced [NADPH-hemoprotein reductase] => 6-deoxocathasterone + H2O + an oxidized [NADPH-hemoprotein reductase] (EC 1.14.14.178; RXN-773)
   enzyme: campestanol 22α-hydroxylase [Arabidopsis thaliana], encoded by CYP90B1 (AT3G50660); evidence: PMID 16460510, 11489171, 11319239, 12350224. Note: In Arabidopsis DWF4 encodes a cytochrome P450 monooxygenases described as a steroid 22α hydroxylase. The phenotype of Arabidopsis dwf4 mutant plants, shown to accumulate 22α-hydroxylated precursors, is rescued by feeding of 22α-hydroxylated brassinosteroids to the mutant plants. Similarly, the ectopic overexpression of the DWF4 cDNA increases the levels of 22α-hydroxylated brassinosteroids. Brassinazole, a triazole-type brassinosteroid biosynthesis inhibitor inducing dwarfism in various plant species, was shown to inhibit hydroxylation of brassinosteroids at position C-22 by binding the DWF4 protein. Key notes on the enzyme: Addition of brassinazole to the E.coli-expressed recombinant DWF4 protein induced a type II absorbance shift of the heme Soret band from 416 to 421 nm, indicating that the triazole group of brassinazole directly coordinates with the heme iron of DWF4. The dissociation constant Kd for brassinazole is 1.05 μM. Similarly, the triazole-type fungicide triadimefon was shown to induce a brassinosteroid-deficient phenotype and to bind the DWF4 protein (Kd=2.5 μM). In both experiments, the recombinant DWF4 proteins was unable to catalyze the conversion of campesterol to its hydroxylated form. The lack of electron-transport system (NADPH-cytochrome P450 reductase, cytochrome b5, NADH- cytochrome b5 reductase) in E.coli was postulated to be the cause of this observation [PMID 12350224, 11319239]. In a recent report, however, the gene was reported to have been expressed in E. coli from which it was partially purified. The recombinant protein was able to catalyze the hydroxylation of a variety of C27, C28 and C29 sterols: cholesterol (C27) was the best substrate, followed by campesterol (C28), while sitosterol (C29) was a poor substrate.
9. 6-deoxocathasterone + dioxygen + a reduced [NADPH-hemoprotein reductase] => 6-deoxoteasterone + H2O + an oxidized [NADPH-hemoprotein reductase] (EC 1.14.14.147; RXN-774)
   enzyme: 6-deoxocathasterone hydroxylase [Arabidopsis thaliana], encoded by CYP90A1 (AT5G05690); evidence: PMID 8612270
10. 6-deoxoteasterone + dioxygen + a reduced [NADPH-hemoprotein reductase] => 3-dehydro-6-deoxoteasterone + H2O + an oxidized [NADPH-hemoprotein reductase] (EC 1.14.19.79; RXN-775)
   no enzyme is linked to this step in the database
11. campesterol + dioxygen + a reduced [NADPH-hemoprotein reductase] => (22S)-22-hydroxycampesterol + H2O + an oxidized [NADPH-hemoprotein reductase] (EC 1.14.14.178; RXN-4225)
   enzyme: campesterol 22α-hydroxylase [Arabidopsis thaliana], encoded by CYP90B1 (AT3G50660); evidence: PMID 16460510, 11489171, 11319239, 12350224. Note: In Arabidopsis DWF4 encodes a cytochrome P450 monooxygenases described as a steroid 22α hydroxylase. The phenotype of Arabidopsis dwf4 mutant plants, shown to accumulate 22α-hydroxylated precursors, is rescued by feeding of 22α-hydroxylated brassinosteroids to the mutant plants. Similarly, the ectopic overexpression of the DWF4 cDNA increases the levels of 22α-hydroxylated brassinosteroids. Brassinazole, a triazole-type brassinosteroid biosynthesis inhibitor inducing dwarfism in various plant species, was shown to inhibit hydroxylation of brassinosteroids at position C-22 by binding the DWF4 protein. Key notes on the enzyme: Addition of brassinazole to the E.coli-expressed recombinant DWF4 protein induced a type II absorbance shift of the heme Soret band from 416 to 421 nm, indicating that the triazole group of brassinazole directly coordinates with the heme iron of DWF4. The dissociation constant Kd for brassinazole is 1.05 μM. Similarly, the triazole-type fungicide triadimefon was shown to induce a brassinosteroid-deficient phenotype and to bind the DWF4 protein (Kd=2.5 μM). In both experiments, the recombinant DWF4 proteins was unable to catalyze the conversion of campesterol to its hydroxylated form. The lack of electron-transport system (NADPH-cytochrome P450 reductase, cytochrome b5, NADH- cytochrome b5 reductase) in E.coli was postulated to be the cause of this observation [PMID 12350224, 11319239]. In a recent report, however, the gene was reported to have been expressed in E. coli from which it was partially purified. The recombinant protein was able to catalyze the hydroxylation of a variety of C27, C28 and C29 sterols: cholesterol (C27) was the best substrate, followed by campesterol (C28), while sitosterol (C29) was a poor substrate.
12. (22S)-22-hydroxycampesterol + dioxygen + a reduced [NADPH-hemoprotein reductase] => (22S)-22-hydroxy-campest-4-en-3-one + H2O + an oxidized [NADPH-hemoprotein reductase] (EC 1.14.19.79; RXN-4226)
   enzyme: 3β-hydroxysteroid dehydrogenase/Δ5-Δ4-isomerase [Arabidopsis thaliana], encoded by SAX1; evidence: PMID 10377996. Note: The Arabidopsis sax1 mutant was shown to be restored to wild type by exogenous application of 22α-hydroxy-campest-4-en-3-one whereas 22α-hydroxycampesterol failed to rescue the mutant phenotype. The protein encoded by SAX1 is therefore thought to be involved in the conversion of 3β-hydroxyl-Δ5,6 precursors to 3-oxo-Δ4,5 steroids (3β-hydroxysteroid dehydrogenase/Δ5-Δ4-isomerase). It is however important to note that, in plants, the conversion of 3β-hydroxyl-Δ5,6 precursors to 3-oxo-Δ4,5 steroids is thought to require two enzymes (see brassinosteroid biosynthesis I, conversion of campesterol to campest-4-en-3-one). It is therefore possible that the protein encoded by SAX1 may only perform one of these two activities. This enzyme has not yet been purified.
13. H+ + (22S)-22-hydroxy-campest-4-en-3-one + NADPH => (22S)-22-hydroxy-5α-campestan-3-one + NADP+ (EC 1.3.1.22; RXN-4229)
   enzyme: 3-oxo-5α-steroid 4-dehydrogenase [Arabidopsis thaliana], encoded by DET2 (AT2G38050); evidence: PMID 12324600, 10398719. Note: The DET2 enzyme plays a role in brassinosteroid biosynthesis.
14. (22S)-22-hydroxy-5α-campestan-3-one + dioxygen + a reduced [NADPH-hemoprotein reductase] => 3-dehydro-6-deoxoteasterone + an oxidized [NADPH-hemoprotein reductase] + H2O (EC 1.14.14.147; RXN-11101)
   enzyme: (22S)-22-hydroxy-5alpha-campestan-3-one C-23 hydroxylase [Arabidopsis thaliana], encoded by CYP90D1 (AT3G13730); evidence: PMID 17138693. Note: CYP90C1 and CYP90D1 were found to be brassinosteroid (BR) C-23 hydroxylases involved in BR biosynthesis. They are functional redundant. Double mutants displayed the characteristic BR-deficient dwarf phenotype which was not seen in neither of the single mutants. CYP90C1 and CYP90D1 were expressed in insect cells, respectively. The recombinant proteins in the microsomal fractions were assayed for substrate specificities and enzyme activities. CYP90C1 and 90D1 exhibited similar enzyme kinetics in the in vitro assays. Both enzymes had much higher activities with substrates 3-epi-6-deoxocathasterone, (22S,24R)-22-hydroxy-5alpha-ergostan-3-one, and (22S,24R)-22-hydroxyergost-4-en-3-one. On the other hand, (22S)-22-hydroxycampesterol and 6-deoxocathasterone were poor substrates. Between the two enzymes, CYP90D1 had lower substrate Kms and higher enzyme efficiencies as measured by Kcat/Km.
   enzyme: (22S)-22-hydroxy-5alpha-campestan-3-one C-23 hydroxylase [Arabidopsis thaliana], encoded by CYP90C1 (AT4G36380); evidence: PMID 17138693, 15703058. Note: Two Arabidopsis mutant lines (null alleles) rot3-1 and rot3-4 could only be rescued by exogenous application of castasterone or brassinolide. Moreover, these lines accumulate two brassinolide intermediates: typhasterol and 6-deoxotyphasterol. It was therefore postulated that the product of this gene is likely to be involved in the conversion of TY to CS and 6-deoxo-TY to 6-deoxo-CS. CYP90C1 and CYP90D1 were later found to be brassinosteroid (BR) C-23 hydroxylases involved in BR biosynthesis. They are functional redundant. Double mutants displayed the characteristic BR-deficient dwarf phenotype which was not seen in neither of the single mutants. CYP90C1 and CYP90D1 were expressed in insect cells, respectively. The recombinant proteins in the microsomal fractions were assayed for substrate specificities and enzyme activities. CYP90C1 and 90D1 exhibited similar enzyme kinetics in the in vitro assays. Both enzymes had much higher activities with substrates 3-epi-6-deoxocathasterone, (22S,24R)-22-hydroxy-5alpha-ergostan-3-one, and (22S,24R)-22-hydroxyergost-4-en-3-one. On the other hand, (22S)-22-hydroxycampesterol and 6-deoxocathasterone were poor substrates. Between the two enzymes, CYP90D1 had lower substrate Kms and higher enzyme efficiencies as measured by Kcat/Km.
15. (22S)-22-hydroxy-campest-4-en-3-one + a reduced [NADPH-hemoprotein reductase] + dioxygen => (22R,23R)-22,23-dihydroxy-campest-4-en-3-one + an oxidized [NADPH-hemoprotein reductase] + H2O (EC 1.14.14.147; RXN-11530)
   enzyme: (22S)-22-hydroxy-campest-4-en-3-one C-23 hydroxylase [Arabidopsis thaliana], encoded by CYP90D1 (AT3G13730); evidence: PMID 17138693. Note: CYP90C1 and CYP90D1 were found to be brassinosteroid (BR) C-23 hydroxylases involved in BR biosynthesis. They are functional redundant. Double mutants displayed the characteristic BR-deficient dwarf phenotype which was not seen in neither of the single mutants. CYP90C1 and CYP90D1 were expressed in insect cells, respectively. The recombinant proteins in the microsomal fractions were assayed for substrate specificities and enzyme activities. CYP90C1 and 90D1 exhibited similar enzyme kinetics in the in vitro assays. Both enzymes had much higher activities with substrates 3-epi-6-deoxocathasterone, (22S,24R)-22-hydroxy-5alpha-ergostan-3-one, and (22S,24R)-22-hydroxyergost-4-en-3-one. On the other hand, (22S)-22-hydroxycampesterol and 6-deoxocathasterone were poor substrates. Between the two enzymes, CYP90D1 had lower substrate Kms and higher enzyme efficiencies as measured by Kcat/Km.
   enzyme: (22S)-22-hydroxy-campest-4-en-3-one C-23 hydroxylase [Arabidopsis thaliana], encoded by CYP90C1 (AT4G36380); evidence: PMID 17138693, 15703058. Note: Two Arabidopsis mutant lines (null alleles) rot3-1 and rot3-4 could only be rescued by exogenous application of castasterone or brassinolide. Moreover, these lines accumulate two brassinolide intermediates: typhasterol and 6-deoxotyphasterol. It was therefore postulated that the product of this gene is likely to be involved in the conversion of TY to CS and 6-deoxo-TY to 6-deoxo-CS. CYP90C1 and CYP90D1 were later found to be brassinosteroid (BR) C-23 hydroxylases involved in BR biosynthesis. They are functional redundant. Double mutants displayed the characteristic BR-deficient dwarf phenotype which was not seen in neither of the single mutants. CYP90C1 and CYP90D1 were expressed in insect cells, respectively. The recombinant proteins in the microsomal fractions were assayed for substrate specificities and enzyme activities. CYP90C1 and 90D1 exhibited similar enzyme kinetics in the in vitro assays. Both enzymes had much higher activities with substrates 3-epi-6-deoxocathasterone, (22S,24R)-22-hydroxy-5alpha-ergostan-3-one, and (22S,24R)-22-hydroxyergost-4-en-3-one. On the other hand, (22S)-22-hydroxycampesterol and 6-deoxocathasterone were poor substrates. Between the two enzymes, CYP90D1 had lower substrate Kms and higher enzyme efficiencies as measured by Kcat/Km.
   follows step 12
16. (22R,23R)-22,23-dihydroxy-campest-4-en-3-one + NADPH + H+ => 3-dehydro-6-deoxoteasterone + NADP+ (EC 1.3.1.22; RXN-11534)
   no enzyme is linked to this step in the database
17. 3-dehydro-6-deoxoteasterone + a reduced two electron carrier => 6-deoxotyphasterol + an oxidized electron carrier (EC 1.1.99; RXN-776)
   no enzyme is linked to this step in the database
   follows step 14, 10
18. a reduced two electron carrier + (22S)-22-hydroxy-5α-campestan-3-one => 3-epi-6-deoxocathasterone + an oxidized electron carrier (EC 1.1.99; RXN-11532)
   no enzyme is linked to this step in the database
   follows step 13
19. 3-epi-6-deoxocathasterone + a reduced [NADPH-hemoprotein reductase] + dioxygen => 6-deoxotyphasterol + an oxidized [NADPH-hemoprotein reductase] + H2O (EC 1.14.14.147; RXN-11531)
   enzyme: 3-epi-6-deoxocathasterone C-23 hydroxylase [Arabidopsis thaliana], encoded by CYP90D1 (AT3G13730); evidence: PMID 17138693. Note: CYP90C1 and CYP90D1 were found to be brassinosteroid (BR) C-23 hydroxylases involved in BR biosynthesis. They are functional redundant. Double mutants displayed the characteristic BR-deficient dwarf phenotype which was not seen in neither of the single mutants. CYP90C1 and CYP90D1 were expressed in insect cells, respectively. The recombinant proteins in the microsomal fractions were assayed for substrate specificities and enzyme activities. CYP90C1 and 90D1 exhibited similar enzyme kinetics in the in vitro assays. Both enzymes had much higher activities with substrates 3-epi-6-deoxocathasterone, (22S,24R)-22-hydroxy-5alpha-ergostan-3-one, and (22S,24R)-22-hydroxyergost-4-en-3-one. On the other hand, (22S)-22-hydroxycampesterol and 6-deoxocathasterone were poor substrates. Between the two enzymes, CYP90D1 had lower substrate Kms and higher enzyme efficiencies as measured by Kcat/Km.
   enzyme: 3-epi-6-deoxocathasterone C-23 hydroxylase [Arabidopsis thaliana], encoded by CYP90C1 (AT4G36380); evidence: PMID 17138693, 15703058. Note: Two Arabidopsis mutant lines (null alleles) rot3-1 and rot3-4 could only be rescued by exogenous application of castasterone or brassinolide. Moreover, these lines accumulate two brassinolide intermediates: typhasterol and 6-deoxotyphasterol. It was therefore postulated that the product of this gene is likely to be involved in the conversion of TY to CS and 6-deoxo-TY to 6-deoxo-CS. CYP90C1 and CYP90D1 were later found to be brassinosteroid (BR) C-23 hydroxylases involved in BR biosynthesis. They are functional redundant. Double mutants displayed the characteristic BR-deficient dwarf phenotype which was not seen in neither of the single mutants. CYP90C1 and CYP90D1 were expressed in insect cells, respectively. The recombinant proteins in the microsomal fractions were assayed for substrate specificities and enzyme activities. CYP90C1 and 90D1 exhibited similar enzyme kinetics in the in vitro assays. Both enzymes had much higher activities with substrates 3-epi-6-deoxocathasterone, (22S,24R)-22-hydroxy-5alpha-ergostan-3-one, and (22S,24R)-22-hydroxyergost-4-en-3-one. On the other hand, (22S)-22-hydroxycampesterol and 6-deoxocathasterone were poor substrates. Between the two enzymes, CYP90D1 had lower substrate Kms and higher enzyme efficiencies as measured by Kcat/Km.
20. 6-deoxotyphasterol + dioxygen + a reduced [NADPH-hemoprotein reductase] => 6-deoxocastasterone + H2O + an oxidized [NADPH-hemoprotein reductase] (EC 1.14.14; RXN-777)
   enzyme: C-6 oxidase [Zea mays], encoded by Zm00001d033180; evidence: PMID 22292043. Note: Mutants also have altered leaf morphology and floral defects. Brd1-m1 mutants are rescued by application of brassinolide. The meristem is normal in size but some tissues exhibit differences in cellular structure. Like rice, the maize genome appears to contain only one copy of the BR C-6 oxidase.
   enzyme: 6-deoxotyphasterol C-23 hydroxylase [Arabidopsis thaliana], encoded by CYP90D1 (AT3G13730); evidence: PMID 17138693. Note: CYP90C1 and CYP90D1 were found to be brassinosteroid (BR) C-23 hydroxylases involved in BR biosynthesis. They are functional redundant. Double mutants displayed the characteristic BR-deficient dwarf phenotype which was not seen in neither of the single mutants. CYP90C1 and CYP90D1 were expressed in insect cells, respectively. The recombinant proteins in the microsomal fractions were assayed for substrate specificities and enzyme activities. CYP90C1 and 90D1 exhibited similar enzyme kinetics in the in vitro assays. Both enzymes had much higher activities with substrates 3-epi-6-deoxocathasterone, (22S,24R)-22-hydroxy-5alpha-ergostan-3-one, and (22S,24R)-22-hydroxyergost-4-en-3-one. On the other hand, (22S)-22-hydroxycampesterol and 6-deoxocathasterone were poor substrates. Between the two enzymes, CYP90D1 had lower substrate Kms and higher enzyme efficiencies as measured by Kcat/Km.
   enzyme: 6-deoxotyphasterol C-23 hydroxylase [Arabidopsis thaliana], encoded by CYP90C1 (AT4G36380); evidence: PMID 17138693, 15703058. Note: Two Arabidopsis mutant lines (null alleles) rot3-1 and rot3-4 could only be rescued by exogenous application of castasterone or brassinolide. Moreover, these lines accumulate two brassinolide intermediates: typhasterol and 6-deoxotyphasterol. It was therefore postulated that the product of this gene is likely to be involved in the conversion of TY to CS and 6-deoxo-TY to 6-deoxo-CS. CYP90C1 and CYP90D1 were later found to be brassinosteroid (BR) C-23 hydroxylases involved in BR biosynthesis. They are functional redundant. Double mutants displayed the characteristic BR-deficient dwarf phenotype which was not seen in neither of the single mutants. CYP90C1 and CYP90D1 were expressed in insect cells, respectively. The recombinant proteins in the microsomal fractions were assayed for substrate specificities and enzyme activities. CYP90C1 and 90D1 exhibited similar enzyme kinetics in the in vitro assays. Both enzymes had much higher activities with substrates 3-epi-6-deoxocathasterone, (22S,24R)-22-hydroxy-5alpha-ergostan-3-one, and (22S,24R)-22-hydroxyergost-4-en-3-one. On the other hand, (22S)-22-hydroxycampesterol and 6-deoxocathasterone were poor substrates. Between the two enzymes, CYP90D1 had lower substrate Kms and higher enzyme efficiencies as measured by Kcat/Km.
   follows step 17
21. 6-deoxocastasterone + dioxygen + a reduced [NADPH-hemoprotein reductase] => 6α-hydroxy-6-deoxocastasterone + H2O + an oxidized [NADPH-hemoprotein reductase] (EC 1.14.14; RXN-778)
   enzyme: 6-deoxocastasterone 6-oxidase [Arabidopsis thaliana], encoded by CYP85A2 (AT3G30180); evidence: PMID 12529536, 18685225. Note: CYP85A2 is a multi-functional enzyme. First it was found to be a brassinosteroid C-6 oxidase. Using a yeast transformation system, CYP85A2 was found to catalyze multiple steps in brassinosteroid biosynthesis, specifically C-6 oxidation of 6-deoxoteasterone to teasterone, 3-dehydro-6-deoxoteasterone to 3-dehydroteasterone, 6-deoxotyphasterol to typhasterol, and 6-deoxocastasterone to castasterone. CYP85A2 is a stronger C-6 oxidase than its homolog CYP85A1. In addition to be a brassinosteroid C-6 oxidase, CYP85A2 was shown to be a brassinolide synthase catalyzing the last lactonization step in brassinosteroid biosynthesis [PMID 16024588, 15710611]. In a most recent publication, CYP85A2 was found to be able to convert teasterone and typhasterol to 7-ox-teasterone and 7-ox-typhasterol respectively. It indicated that CYP85A2 also catalyzes lactonization reactions of teasterone and typhasterol. Both 7-ox-teasterone and 7-ox-typhasterol were detected in Arabidopsis and were found more active than teasterone and typhasterol on stimulating hypocotyl elongation.
   enzyme: 6-deoxocastasterone C6-oxidase [Arabidopsis thaliana], encoded by CYP85A1 (AT5G38970); evidence: PMID 11402205. Note: The biosynthesis of brassinosteroids is branched two parallel pathways, the early and late C-6 oxidation pathways according to the C-6 oxidation status of the compounds. In Arabidopsis, the C-6 oxidation of many brassinosteroids (but not all) is catalyzed by a steroid-6-oxidase encoded by the AtBR6Ox gene. This protein has characteristics of cytochrome P450 (consensus heme-binding sequence, N-terminal hydrophobic anchor-domain to the endoplasmic reticulum) and is designated CYP85A1. This steroid -6-oxidase has a broad substrate specificity and, when expressed in yeast, can catalyze the conversion of 6-deoxoteasterone to teasterone, 3-dehydro-6-deoxoteasterone to 3-dehydroteasterone, 6-deoxothyphasterol to typhasterol and 6-deoxocastasterone to castasterone. At the time of this review the enzyme has not been purified.

Identifier: PWY-6544
Sub-pathways: brassinolide biosynthesis II; brassinolide biosynthesis I
Expected taxonomic range: Viridiplantae
References: PMID 17138693, 12529536, 18685225

Summary:
Brassinosteroids (BRs) are steroidal hormones that regulate the growth and development of plants. The most abundant and widely occurring BRs are C28 steroids, and among them, brassinolide (BL) is the most biologically active one. The biosynthesis pathway of BL was initially elucidated by extensive metabolic studies which suggested parallel-branched pathways, namely the early and late C-6 oxidation pathways (brassinosteroid biosynthesis I). In all plant species examined to date, the 6-deoxo intermediates are predominant indicating that the late C-6 oxidation branch is the main route. Following the identification and biochemical characterization of CYP P450s involved in BR biosynthesis, an early C-22 oxidation branch (brassinosteroid biosynthesis II) was proposed which was indicated to be the dominant route leading to BL biosynthesis. More recently, a new shortcut via C-23 hydroxylation following C-22 oxidation was demonstrated (brassinosteroid biosynthesis II). Additional modifications (for example, lactonization) of the intermediates have also been reported [PMID 18685225]. The BL biosynthesis pathway may be best represented as a grid where substantial interconnections between the different proposed routes exist [PMID 17138693, 12529536].
